globoside IV3GalNAc-Gb4Cer (cpd41659) in ModelSEED biochemistry

formula C38H63N3O28R2, charge 0; SMILES *C(=O)N[C@@H](CO[C@@H]1O[C@H](CO)[C@@H](O[C@@H]2O[C@H](CO)[C@H](O[C@@H]3O[C@H](CO)[C@H](O)[C@H](O[C@@H]4O[C@H](CO)[C@H](O)[C@H](O[C@@H]5O[C@H](CO)[C@H](O)[C@H](O)[C@H]5NC(C)=O)[C@H]4NC(C)=O)[C@H]3O)[C@H](O)[C@H]2O)[C@H](O)[C@H]1O)[C@@H](*)O

Synonyms: alpha-D-GalpNAc-(1->3)-beta-D-GalpNAc-(1->3)-alpha-D-Galp-(1->4)-beta-D-Galp-(1->4)-beta-D-Glcp-(1<->1')-Cer

ChEBI 90400

Formed in:
- UDP-GalNAc + globoside Gb4Cer <=> UDP + H+ + globoside IV3GalNAc-Gb4Cer (rxn54122)
Consumed in:
- H2O + globoside IV3GalNAc-Gb4Cer <=> N-Acetyl-D-chondrosamine + globoside Gb4Cer (rxn52618)